Zur regulon
Nitrosospira multiformis ATCC 25196, RegPrecise 3

Biological process: Zinc homeostasis
Effector: Zinc ion, (Zn2+)
Regulator family: FUR
Regulator locus tag: Nmul_A2512
Regulog: Zur - Various betaproteobacteria
Regulator type: Transcription factor
Regulation mode: repressor
Size: 3 genes in 1 operons
Method: comparative genomics reconstruction; positions are relative to the first gene's start codon

Regulated operons:
Operon Nmul_A2512-Nmul_A2511-omr2
  Site: TAAATGCAACTCTGTTGCAAACT at 145 (score 4.9)
  Nmul_A2512: ferric uptake regulator, FUR family
  Nmul_A2511: hypothetical protein
  omr2 (Nmul_A2510): Predicted zinc-related TonB-dependent outer membrane transporter
